An enzyme class
Reactions measured:
- ATP + GTP <-> AMP + Guanosine 3'-diphosphate 5'-triphosphate

EC 2.7.6.5, GTP diphosphokinase (SABIO-RK enzyme)
Other names: ATP:GTP 3'-diphosphotransferase; stringent factor; guanosine 3',5'-polyphosphate synthase; GTP pyrophosphokinase; ATP-GTP 3'-diphosphotransferase; guanosine 5',3'-polyphosphate synthetase; (p)ppGpp synthetase I; (p)ppGpp synthetase II; guanosine pentaphosphate synthetase; GPSI; GPSII
Class: Transferases > Transferring phosphorous-containing groups > Diphosphotransferases